# BBS5
Organism: Homo sapiens
Identifier: Q8N3I7
Protein name: BBSome complex member BBS5

Regulation collected from pathway and interaction resources:
1. AR (Androgen receptor) regulates transcription of BBS5 [HTRIdb; PMID 20610535]
2. Binding partners, no direction known: BBS9 [HINT, IntAct; PMID 17574030, 22500027, 29039417, 33961781]

Intercellular roles and location: intracellular